trans-2-hexenol (cpd28229) in ModelSEED biochemistry

formula C6H12O, charge 0, mass 100.0; SMILES CCC/C=C/CO; InChIKey ZCHHRLHTBGRGOT-SNAWJCMRSA-N

Synonyms: (E)-2-hexen-1-ol; (E)-2-hexenol; (E)-hex-2-en-1-ol; 2-(E)-hexenol; trans-2-hexen-1-ol; trans-hex-2-en-1-ol

MetaCyc TRANS-2-HEXENOL; ChEBI 141205

Formed in:
- NADPH + H+ + Leaf aldehyde <=> NADP + trans-2-hexenol (rxn19094, EC 1.1.1.-)
Consumed in:
- NAD + trans-2-hexenol <=> NADH + H+ + Leaf aldehyde (rxn19095)
- trans-2-hexenol => 2 H+ + Leaf aldehyde (rxn30784)
- NADP + trans-2-hexenol <=> NADPH + H+ + 3-Hexenal (rxn35746, EC 1.1.1.71)
- NAD + trans-2-hexenol <=> NADH + H+ + 3-Hexenal (rxn35747, EC 1.1.1.71)
- NADP + H+ + trans-2-hexenol <=> NADPH + hexanal (rxn36322, EC 1.1.1.71)
- NAD + H+ + trans-2-hexenol <=> NADH + hexanal (rxn36323, EC 1.1.1.71)